Kinetic measurements of one enzymatic reaction
Escherichia coli: UDP-glucose 4-epimerase (EC 5.1.3.2), galE (P09147). Source: Structural analysis of the Y299C mutant of Escherichia coli UDP-galactose 4-epimerase. Teaching an old dog new tricks (PMID 12019271).
  forward direction; pH 8.7, 37 °C; concentration(unknown compound) 2e-05 to 0.08 mg/ml, concentration(UDP-N-acetylgalactosamine) 0.00066 M, kcat 0.003 ± 0.002 s^-1
  forward direction; concentration(UDP-N-acetylgalactosamine) 0.00066 M, concentration(Enzyme) 2e-05 to 0.08 mg/ml, kcat 0.69 ± 0.13 s^-1
Homo sapiens: UDP-glucose 4-epimerase (EC 5.1.3.2), GALE (Q14376). Source: Structural analysis of the Y299C mutant of Escherichia coli UDP-galactose 4-epimerase. Teaching an old dog new tricks (PMID 12019271).
  forward direction; pH 8.7, 37 °C; concentration(UDP-N-acetylgalactosamine) 0.00066 M, kcat 26 ± 7.1 s^-1, concentration(unknown compound) 2e-05 to 0.08 mg/ml

Reaction: UDP-N-acetylgalactosamine <-> UDP-N-acetyl-D-glucosamine (SABIO-RK)